CRL3 E3 ubiquitin ligase complex, LZTR1 variant
Organism: Homo sapiens
Complex Portal accession: CPX-26735
Also called: LZTR1-CUL3, RAS abundance regulating complex
Assembly: Heterohexamer

E3 ubiquitin ligase which catalyzes the transfer of ubiquitin from an E2 enzyme to a substrate bound to a substrate receptor by promoting the formation of an isopeptide bond between the Ub carboxy-terminus and specific lysine side chains on the substrate. Acts as a CUL3-based E3 ubiquitin ligase adaptor that regulates RAS/RAF1 turnover by mediating substrate recognition and ubiquitination. pathogenic LZTR1 mutations in the BTB/BACK domains impair CUL3 binding, while Kelch domain mutations disrupt substrate recruitment, collectively preventing substrate and LZTR1-CUL3 complex assembly, reducing ubiquitination and degradation of RAS pathway components, and resulting in pathological hyperactivation of RAS/MAPK signalling associated with Noonan syndrome and glioblastoma.

Properties: The cullin protein (CUL3) acts as an assembly factor that provides a scaffold for assembly of a RING box-domain protein (RBX1) and a BTB (Bric-a-brac, Tramtrack, and Broad) domain-containing proteins as substrate receptor. The BTB adaptor domain dimerizes and recruits two CUL3 subunits into the CRL3 complex via an 8 amino acid N-terminal extension sequence of CUL3 which enables binding to the 3-box, a two-helix extension of the BTB domain, in a hydrophobic groove centrally located between the BTB and BACK domains of the adaptor. The BTB-containing proteins typically host a second protein-protein interaction domain, so that a single subunit functions as both adaptor and substrate-recognition module. LZTR1 functions as a BTB/Kelch family substrate adaptor in which an N-terminal six-bladed beta-propeller Kelch domain recognizes GDP-bound RAS GTPases (MRAS (O14807), RIT1 (Q92963), KRAS (P01116), while C-terminal BTB-BACK domains mediate CUL3 recruitment and dimerization, positioning the Kelch domain for substrate capture.

Gene Ontology: Golgi apparatus (GO:0005794); small GTPase binding (GO:0031267); ubiquitin ligase complex scaffold activity (GO:0160072); positive regulation of Ras protein signal transduction (GO:0046579); negative regulation of MAP kinase activity (GO:0043407); Cul3-RING ubiquitin ligase complex (GO:0031463)

Components:
- RBX1 (E3 ubiquitin-protein ligase RBX1, UniProt P62877), 2 copies
- CUL3 (Cullin-3, UniProt Q13618), 2 copies
- LZTR1 (Leucine-zipper-like transcriptional regulator 1, UniProt Q8N653), 2 copies

Disease: Glioblastoma [MONDO:0018177]: LZTR1 mutations are implicated in glioblastoma, the most malignant astrocytic tumor (WHO grade IV). It is composed of poorly differentiated neoplastic astrocytes and it is characterized by the presence of cellular polymorphism, nuclear atypia, brisk mitotic activity, vascular thrombosis, microvascular proliferation and necrosis. It typically affects adults and is preferentially located in the cerebral hemispheres. It may develop from diffuse astrocytoma WHO grade II or anaplastic astrocytoma (secondary glioblastoma, IDH-mutant), but more frequently, it manifests after a short clinical history de novo, without evidence of a less malignant precursor lesion (primary glioblastoma, IDH- wildtype).; Noonan syndrome 10 (NS10, [MIM:616564]): Several LZTR1 mutations are implicated in NS10, a form of Noonan syndrome, a disease characterized by short stature, facial dysmorphic features such as hypertelorism, a downward eyeslant and low-set posteriorly rotated ears, and a high incidence of congenital heart defects and hypertrophic cardiomyopathy. Other features can include a short neck with webbing or redundancy of skin, deafness, motor delay, variable intellectual deficits, multiple skeletal defects, cryptorchidism, and bleeding diathesis. Individuals with Noonan syndrome are at risk of juvenile myelomonocytic leukemia, a myeloproliferative disorder characterized by excessive production of myelomonocytic cells. NS10 inheritance is autosomal dominant.; Noonan syndrome 2 (NS2, [MIM:605275]): Some LZTR1 mutations are associated with NS2, a form of Noonan syndrome, a disease characterized by short stature, facial dysmorphic features such as hypertelorism, a downward eyeslant and low-set posteriorly rotated ears, and a high incidence of congenital heart defects and hypertrophic cardiomyopathy. Other features can include a short neck with webbing or redundancy of skin, deafness, motor delay, variable intellectual deficits, multiple skeletal defects, cryptorchidism, and bleeding diathesis. Individuals with Noonan syndrome are at risk of juvenile myelomonocytic leukemia, a myeloproliferative disorder characterized by excessive production of myelomonocytic cells. NS2 inheritance is autosomal recessive.
EC: 2.3.2.27
Reactome: R-HSA-976101
Evidence: biological system reconstruction evidence based on inference from background scientific knowledge used in manual assertion (ECO:0005547)
References: PMID 30442762, PMID 30442766, PMID 34113392, PMID 39194017, PMID 28271482